Transcription factor: GFI1B (growth factor independent 1B transcriptional repressor)
Species: Homo sapiens
Database: OmniPath curated transcription factor targets

Targets, with the resources that list them (3):
- GFI1B (growth factor independent 1B transcriptional repressor): CollecTRI, DoRothEA, ExTRI, HTRI, HTRIdb, NTNU.Curated, ReMap; PMID 15718298, 16177182, 19522008, 19773260, 23308270
- MEF2C (myocyte enhancer factor 2C): CollecTRI, DoRothEA, Pavlidis2021, ReMap, SIGNOR, TRRUST; PMID 21261500
- MYC (MYC proto-oncogene, bHLH transcription factor): CollecTRI, DoRothEA, HTRI, HTRIdb; PMID 19522008
